iECSF_1327: Transport, Inner Membrane (part 1 of 2)
Organism: Escherichia coli SE15
330 reactions and 234 genes.

- 1,2-Diacyl-sn-glycerol (didodecanoyl, n-C12:0) [periplasm] => 1,2-Diacyl-sn-glycerol (didodecanoyl, n-C12:0) [cytosol]. 1,2 diacylglycerol transport via flipping (periplasm to cytoplasm, n-C12:0), no gene assigned.
- 1,2-Diacyl-sn-glycerol (ditetradecanoyl, n-C14:0) [periplasm] => 1,2-Diacyl-sn-glycerol (ditetradecanoyl, n-C14:0) [cytosol]. 1,2 diacylglycerol transport via flipping (periplasm to cytoplasm, n-C14:0), no gene assigned.
- 1,2-Diacyl-sn-glycerol (ditetradec-7-enoyl, n-C14:1) [periplasm] => 1,2-Diacyl-sn-glycerol (ditetradec-7-enoyl, n-C14:1) [cytosol]. 1,2 diacylglycerol transport via flipping (periplasm to cytoplasm, n-C14:1), no gene assigned.
- 1,2-Diacyl-sn-glycerol (dihexadecanoyl, n-C16:0) [periplasm] => 1,2-Diacyl-sn-glycerol (dihexadecanoyl, n-C16:0) [cytosol]. 1,2 diacylglycerol transport via flipping (periplasm to cytoplasm, n-C16:0), no gene assigned.
- 1,2-Diacyl-sn-glycerol (dihexadec-9-enoyl, n-C16:1) [periplasm] => 1,2-Diacyl-sn-glycerol (dihexadec-9-enoyl, n-C16:1) [cytosol]. 1,2 diacylglycerol transport via flipping (periplasm to cytoplasm, n-C16:1), no gene assigned.
- 1,2-Diacyl-sn-glycerol (dioctadecanoyl, n-C18:0) [periplasm] => 1,2-Diacyl-sn-glycerol (dioctadecanoyl, n-C18:0) [cytosol]. 1,2 diacylglycerol transport via flipping (periplasm to cytoplasm, n-C18:0), no gene assigned.
- 1,2-Diacyl-sn-glycerol (dioctadec-11-enoyl, n-C18:1) [periplasm] => 1,2-Diacyl-sn-glycerol (dioctadec-11-enoyl, n-C18:1) [cytosol]. 1,2 diacylglycerol transport via flipping (periplasm to cytoplasm, n-C18:1), no gene assigned.
- (R)-Propane-1,2-diol [periplasm] <=> (R)-Propane-1,2-diol [cytosol]. (R)-Propane-1,2-diol facilitated transport (periplasm), no gene assigned.
- (S)-Propane-1,2-diol [periplasm] <=> (S)-Propane-1,2-diol [cytosol]. (S)-Propane-1,2-diol facilitated transport (periplasm), no gene assigned.
- 1,4-alpha-D-glucan [periplasm] + ATP [cytosol] + H2O [cytosol] => 1,4-alpha-D-glucan [cytosol] + ADP [cytosol] + H+ [cytosol] + Phosphate [cytosol]. 1,4-alpha-D-glucan transport via ABC system (periplasm), encoded by ECSF_3891 and ECSF_3890 and ECSF_3889 and ECSF_3892.
- 2,3-diaminopropionate [periplasm] + H+ [periplasm] => 2,3-diaminopropionate [cytosol] + H+ [cytosol]. 2,3-diaminopropionate transport in via proton symport, no gene assigned.
- 2-dodecanoyl-sn-glycerol 3-phosphate [periplasm] => 2-dodecanoyl-sn-glycerol 3-phosphate [cytosol]. 2-Acyl-sn-glycero-3-phosphatidate (n-C12:0) transporter via facilitated diffusion (periplasm), encoded by ECSF_2650.
- 2-tetradecanoyl-sn-glycerol 3-phosphate [periplasm] => 2-tetradecanoyl-sn-glycerol 3-phosphate [cytosol]. 2-Acyl-sn-glycero-3-phosphatidate (n-C14:0) transporter via facilitated diffusion (periplasm), encoded by ECSF_2650.
- 2-tetradec-7-enoyl-sn-glycerol 3-phosphate [periplasm] => 2-tetradec-7-enoyl-sn-glycerol 3-phosphate [cytosol]. 2-Acyl-sn-glycero-3-phosphatidate (n-C14:1) transporter via facilitated diffusion (periplasm), encoded by ECSF_2650.
- 2-hexadecanoyl-sn-glycerol 3-phosphate [periplasm] => 2-hexadecanoyl-sn-glycerol 3-phosphate [cytosol]. 2-Acyl-sn-glycero-3-phosphatidate (n-C16:0) transporter via facilitated diffusion (periplasm), encoded by ECSF_2650.
- 2-hexadec-9-enoyl-sn-glycerol 3-phosphate [periplasm] => 2-hexadec-9-enoyl-sn-glycerol 3-phosphate [cytosol]. 2-Acyl-sn-glycero-3-phosphatidate (n-C16:1) transporter via facilitated diffusion (periplasm), encoded by ECSF_2650.
- 2-octadecanoyl-sn-glycerol 3-phosphate [periplasm] => 2-octadecanoyl-sn-glycerol 3-phosphate [cytosol]. 2-Acyl-sn-glycero-3-phosphatidate (n-C18:0) transporter via facilitated diffusion (periplasm), encoded by ECSF_2650.
- 2-octadec-11-enoyl-sn-glycerol 3-phosphate [periplasm] => 2-octadec-11-enoyl-sn-glycerol 3-phosphate [cytosol]. 2-Acyl-sn-glycero-3-phosphatidate (n-C18:1) transporter via facilitated diffusion (periplasm), encoded by ECSF_2650.
- 2-Acyl-sn-glycero-3-phosphoethanolamine (n-C12:0) [periplasm] => 2-Acyl-sn-glycero-3-phosphoethanolamine (n-C12:0) [cytosol]. 2-Acyl-sn-glycero-3-phosphoethanolamine (n-C12:0) transporter via facilitated diffusion (periplasm), encoded by ECSF_2650.
- 2-Acyl-sn-glycero-3-phosphoethanolamine (n-C14:0) [periplasm] => 2-Acyl-sn-glycero-3-phosphoethanolamine (n-C14:0) [cytosol]. 2-Acyl-sn-glycero-3-phosphoethanolamine (n-C14:0) transporter via facilitated diffusion (periplasm), encoded by ECSF_2650.
- 2-Acyl-sn-glycero-3-phosphoethanolamine (n-C14:1) [periplasm] => 2-Acyl-sn-glycero-3-phosphoethanolamine (n-C14:1) [cytosol]. 2-Acyl-sn-glycero-3-phosphoethanolamine (n-C14:1) transporter via facilitated diffusion (periplasm), encoded by ECSF_2650.
- 2-Acyl-sn-glycero-3-phosphoethanolamine (n-C16:0) [periplasm] => 2-Acyl-sn-glycero-3-phosphoethanolamine (n-C16:0) [cytosol]. 2-Acyl-sn-glycero-3-phosphoethanolamine (n-C16:0) transporter via facilitated diffusion (periplasm), encoded by ECSF_2650.
- 2-Acyl-sn-glycero-3-phosphoethanolamine (n-C16:1) [periplasm] => 2-Acyl-sn-glycero-3-phosphoethanolamine (n-C16:1) [cytosol]. 2-Acyl-sn-glycero-3-phosphoethanolamine (n-C16:1) transporter via facilitated diffusion (periplasm), encoded by ECSF_2650.
- 2-Acyl-sn-glycero-3-phosphoethanolamine (n-C18:0) [periplasm] => 2-Acyl-sn-glycero-3-phosphoethanolamine (n-C18:0) [cytosol]. 2-Acyl-sn-glycero-3-phosphoethanolamine (n-C18:0) transporter via facilitated diffusion (periplasm), encoded by ECSF_2650.
- 2-Acyl-sn-glycero-3-phosphoglycerol (n-C12:0) [periplasm] => 2-Acyl-sn-glycero-3-phosphoglycerol (n-C12:0) [cytosol]. 2-Acyl-sn-glycero-3-phosphoglycerol (n-C12:0) transporter via facilitated diffusion (periplasm), encoded by ECSF_2650.
- 2-Acyl-sn-glycero-3-phosphoglycerol (n-C14:0) [periplasm] => 2-Acyl-sn-glycero-3-phosphoglycerol (n-C14:0) [cytosol]. 2-Acyl-sn-glycero-3-phosphoglycerol (n-C14:0) transporter via facilitated diffusion (periplasm), encoded by ECSF_2650.
- 2-Acyl-sn-glycero-3-phosphoethanolamine (n-C18:1) [periplasm] => 2-Acyl-sn-glycero-3-phosphoethanolamine (n-C18:1) [cytosol]. 2-Acyl-sn-glycero-3-phosphoethanolamine (n-C18:1) transporter via facilitated diffusion (periplasm), encoded by ECSF_2650.
- 2-Acyl-sn-glycero-3-phosphoglycerol (n-C14:1) [periplasm] => 2-Acyl-sn-glycero-3-phosphoglycerol (n-C14:1) [cytosol]. 2-Acyl-sn-glycero-3-phosphoglycerol (n-C14:1) transporter via facilitated diffusion (periplasm), encoded by ECSF_2650.
- 2-Acyl-sn-glycero-3-phosphoglycerol (n-C16:0) [periplasm] => 2-Acyl-sn-glycero-3-phosphoglycerol (n-C16:0) [cytosol]. 2-Acyl-sn-glycero-3-phosphoglycerol (n-C16:0) transporter via facilitated diffusion (periplasm), encoded by ECSF_2650.
- 2-Acyl-sn-glycero-3-phosphoglycerol (n-C16:1) [periplasm] => 2-Acyl-sn-glycero-3-phosphoglycerol (n-C16:1) [cytosol]. 2-Acyl-sn-glycero-3-phosphoglycerol (n-C16:1) transporter via facilitated diffusion (periplasm), encoded by ECSF_2650.
- 2-Acyl-sn-glycero-3-phosphoglycerol (n-C18:0) [periplasm] => 2-Acyl-sn-glycero-3-phosphoglycerol (n-C18:0) [cytosol]. 2-Acyl-sn-glycero-3-phosphoglycerol (n-C18:0) transporter via facilitated diffusion (periplasm), encoded by ECSF_2650.
- 2-Acyl-sn-glycero-3-phosphoglycerol (n-C18:1) [periplasm] => 2-Acyl-sn-glycero-3-phosphoglycerol (n-C18:1) [cytosol]. 2-Acyl-sn-glycero-3-phosphoglycerol (n-C18:1) transporter via facilitated diffusion (periplasm), encoded by ECSF_2650.
- 5-Dehydro-D-gluconate [periplasm] + H+ [periplasm] <=> 5-Dehydro-D-gluconate [cytosol] + H+ [cytosol]. 5-Dehydro-D-gluconate transport via proton symport, reversible (periplasm), encoded by ECSF_4153.
- 5-Methylthio-D-ribose [cytosol] + H+ [cytosol] => 5-Methylthio-D-ribose [periplasm] + H+ [periplasm]. 5-Methylthio-D-ribose transport via proton symport (periplasm), no gene assigned.
- 3-Hydroxypropanoate [cytosol] + H+ [cytosol] => 3-Hydroxypropanoate [periplasm] + H+ [periplasm]. 3-hydroxypropionate transport via proton symport (periplasm), no gene assigned.
- Acetaldehyde [periplasm] <=> Acetaldehyde [cytosol]. Acetaldehyde reversible transport (periplasm), spontaneous (no gene).
- Acetoacetate [periplasm] + H+ [periplasm] <=> Acetoacetate [cytosol] + H+ [cytosol]. Acetoacetate transport via proton symport  (periplasm), encoded by ECSF_2105.
- N-Acetyl-D-glucosamine [periplasm] + Phosphoenolpyruvate [cytosol] => N-Acetyl-D-glucosamine 6-phosphate [cytosol] + Pyruvate [cytosol]. N-Acetyl-D-glucosamine transport via PEP:Pyr PTS  (periplasm), encoded by (ECSF_2281 and ECSF_1000 and ECSF_2279 and ECSF_2280) or (ECSF_0608 and ECSF_2279 and ECSF_2280).
- H+ [periplasm] + Pyruvate [periplasm] <=> H+ [cytosol] + Pyruvate [cytosol]. Pyruvate reversible transport via proton symport (periplasm), no gene assigned.
- O-Acetyl-L-serine [cytosol] => O-Acetyl-L-serine [periplasm]. O-Acetyl-L-serine export via facilitated transport, encoded by ECSF_2417 or ECSF_1430.
- Acetate [periplasm] + H+ [periplasm] <=> Acetate [cytosol] + H+ [cytosol]. Acetate reversible transport via proton symport (periplasm), no gene assigned.
- Acetate [periplasm] + Sodium [periplasm] => Acetate [cytosol] + Sodium [cytosol]. Na+/Acetate symport (periplasm), encoded by ECSF_3940.
- N-Acetyl-D-mannosamine [periplasm] + Phosphoenolpyruvate [cytosol] => N-Acetyl-D-mannosamine 6-phosphate [cytosol] + Pyruvate [cytosol]. N-acetyl-D-mannosamine transport via PTS  (periplasm), encoded by ECSF_1673 and ECSF_1674 and ECSF_1675 and ECSF_2279 and ECSF_2280.
- Adenine [periplasm] + H+ [periplasm] <=> Adenine [cytosol] + H+ [cytosol]. Adenine transport via proton symport (reversible) (periplasm), encoded by ECSF_3490 or ECSF_3511.
- N-Acetylmuramate [periplasm] + Phosphoenolpyruvate [cytosol] => N-acetylmuramate 6-phosphate [cytosol] + Pyruvate [cytosol]. N-acetylmuramate transport via PEP:Pyr PTS (periplasm), encoded by ECSF_2281 and ECSF_2291 and ECSF_2279 and ECSF_2280.
- N-Acetylneuraminate [periplasm] + H+ [periplasm] => N-Acetylneuraminate [cytosol] + H+ [cytosol]. N-acetylneuraminate proton symport (periplasm), encoded by ECSF_3049.
- Adenosine [periplasm] + H+ [periplasm] => Adenosine [cytosol] + H+ [cytosol]. Adenosine transport in via proton symport (periplasm), encoded by ECSF_2766 or ECSF_2262.
- Adenosine [periplasm] + H+ [periplasm] <=> Adenosine [cytosol] + H+ [cytosol]. Adenosine transport in via proton symport (periplasm), encoded by ECSF_2269.
- Adenosylcobalamin [periplasm] + ATP [cytosol] + H2O [cytosol] => Adenosylcobalamin [cytosol] + ADP [cytosol] + H+ [cytosol] + Phosphate [cytosol]. Adenosylcobalamin transport via ABC system (periplasm), encoded by ECSF_1572 and ECSF_1570 and ECSF_0175.
- D-Alanyl-D-alanine [periplasm] + ATP [cytosol] + H2O [cytosol] => ADP [cytosol] + D-Alanyl-D-alanine [cytosol] + H+ [cytosol] + Phosphate [cytosol]. D-alanyl-D-alanine (DalaDala) transport via ABC system (periplasm), encoded by ECSF_3379 and ECSF_3377 and ECSF_3376 and ECSF_3375 and ECSF_3374.
- L-Alanine [periplasm] + ATP [cytosol] + H2O [cytosol] => ADP [cytosol] + L-Alanine [cytosol] + H+ [cytosol] + Phosphate [cytosol]. L-alanine transport via ABC system (periplasm), encoded by ECSF_3271 and ECSF_3272 and ECSF_3274 and ECSF_3279 and ECSF_3273.
- L-Alanine [periplasm] + H+ [periplasm] <=> L-Alanine [cytosol] + H+ [cytosol]. L-alanine transport in via proton symport (periplasm), no gene assigned.
- L-Alanine [periplasm] + H+ [periplasm] => L-Alanine [cytosol] + H+ [cytosol]. L-alanine transport in via proton symport (periplasm), encoded by ECSF_4102.
- L-Alanine [periplasm] + Sodium [periplasm] => L-Alanine [cytosol] + Sodium [cytosol]. L-alanine transport in via sodium symport (periplasm), encoded by ECSF_0007.
- 2-Oxoglutarate [periplasm] + H+ [periplasm] <=> 2-Oxoglutarate [cytosol] + H+ [cytosol]. 2-oxoglutarate reversible transport via symport (periplasm), encoded by ECSF_2429.
- Allantoin [periplasm] + H+ [periplasm] <=> Allantoin [cytosol] + H+ [cytosol]. Allantoin transport in via proton symport (periplasm), encoded by ECSF_0473.
- D-Allose [periplasm] + ATP [cytosol] + H2O [cytosol] => ADP [cytosol] + D-Allose [cytosol] + H+ [cytosol] + Phosphate [cytosol]. D-allose transport via ABC system (periplasm), encoded by ECSF_3968 and ECSF_3969 and ECSF_3967.
- Aerobactin [periplasm] + ATP [cytosol] + H2O [cytosol] => ADP [cytosol] + Aerobactin [cytosol] + H+ [cytosol] + Phosphate [cytosol]. Aerobactin transport via ABC system (periplasm), encoded by ECSF_0170 and ECSF_0168 and ECSF_0169.
- Arbutin [periplasm] + Phosphoenolpyruvate [cytosol] => Arbutin 6-phosphate [cytosol] + Pyruvate [cytosol]. Arbutin transport via PEP:Pyr PTS (periplasm), encoded by ECSF_3570 and ECSF_2279 and ECSF_2280.
- L-Ascorbate [periplasm] + Phosphoenolpyruvate [cytosol] => L-ascorbate-6-phosphate [cytosol] + Pyruvate [cytosol]. L-ascorbate transport via PEP:Pyr PTS (periplasm), encoded by ECSF_2279 and ECSF_2280 and ECSF_4081 and ECSF_4080 and ECSF_4079.
- L-Aspartate [periplasm] + ATP [cytosol] + H2O [cytosol] => ADP [cytosol] + L-Aspartate [cytosol] + H+ [cytosol] + Phosphate [cytosol]. L-aspartate transport via ABC system (periplasm) (EC 3.6.3.21), encoded by ECSF_0593 and ECSF_0592 and ECSF_0591 and ECSF_0590.
- L-Aspartate [periplasm] + H+ [periplasm] <=> L-Aspartate [cytosol] + H+ [cytosol]. L-aspartate transport in via proton symport (periplasm), no gene assigned.
- L-Aspartate [periplasm] + 2 H+ [periplasm] => L-Aspartate [cytosol] + 2 H+ [cytosol]. Aspartate transport via proton symport (2 H) (periplasm), encoded by ECSF_3356.
- L-Aspartate [periplasm] + 3 H+ [periplasm] => L-Aspartate [cytosol] + 3 H+ [cytosol]. L-asparate transport via proton symport (3 H) (periplasm), encoded by ECSF_4026 or ECSF_4002.
- L-Aspartate [periplasm] + H+ [periplasm] => L-Aspartate [cytosol] + H+ [cytosol]. L-aspartate transport in via proton symport (periplasm), encoded by ECSF_3950.
- L-Asparagine [periplasm] + ATP [cytosol] + H2O [cytosol] => ADP [cytosol] + L-Asparagine [cytosol] + H+ [cytosol] + Phosphate [cytosol]. L-asparagine transport via ABC system (periplasm), no gene assigned.
- L-Asparagine [periplasm] + H+ [periplasm] <=> L-Asparagine [cytosol] + H+ [cytosol]. L-asparagine reversible transport via proton symport (periplasm), encoded by ECSF_1376.
- Beta-Alanine [periplasm] + H+ [periplasm] => Beta-Alanine [cytosol] + H+ [cytosol]. Beta-alanine transport in via proton symport (periplasm), encoded by ECSF_4102.
- Biotin [periplasm] + H+ [periplasm] => Biotin [cytosol] + H+ [cytosol]. Biotin transport via proton symport (periplasm), no gene assigned.
- ATP [cytosol] + Butanesulfonate [periplasm] + H2O [cytosol] => ADP [cytosol] + Butanesulfonate [cytosol] + H+ [cytosol] + Phosphate [cytosol]. Butanesulfonate transport via ABC system (periplasm), encoded by (ECSF_0857 and ECSF_0854 and ECSF_0855) or (ECSF_0329 and ECSF_0330 and ECSF_0331).
- Butyrate (n-C4:0) [periplasm] + H+ [periplasm] <=> Butyrate (n-C4:0) [cytosol] + H+ [cytosol]. Butyrate transport via proton symport, reversible (periplasm), encoded by ECSF_2105.
- ATP [cytosol] + Cys Gly [periplasm] + H2O [cytosol] => ADP [cytosol] + Cys Gly [cytosol] + H+ [cytosol] + Phosphate [cytosol]. L-Cysteinylglycine (Cys-Gly) transport via ABC system (periplasm), encoded by ECSF_3379 and ECSF_3377 and ECSF_3376 and ECSF_3375 and ECSF_3374.
- ATP [cytosol] + Choline [periplasm] + H2O [cytosol] => ADP [cytosol] + Choline [cytosol] + H+ [cytosol] + Phosphate [cytosol]. Choline transport via ABC system (periplasm), encoded by ECSF_2010 and ECSF_2011 and ECSF_2012 and ECSF_2013.
- Choline [periplasm] + H+ [periplasm] => Choline [cytosol] + H+ [cytosol]. Choline transport via proton symport (periplasm), encoded by ECSF_0292.
- ATP [cytosol] + Cobinamide [periplasm] + H2O [cytosol] => ADP [cytosol] + Cobinamide [cytosol] + H+ [cytosol] + Phosphate [cytosol]. Cobinamide transport via ABC system (uptake, periplasm) (EC 3.6.3.33), encoded by ECSF_1572 and ECSF_1570 and ECSF_0175.
- ATP [cytosol] + Cob(I)alamin [periplasm] + H2O [cytosol] => ADP [cytosol] + Cob(I)alamin [cytosol] + H+ [cytosol] + Phosphate [cytosol]. Cob(1)alamin transport via ABC system (periplasm) (EC 3.6.3.33), encoded by ECSF_1572 and ECSF_1570 and ECSF_0175.
- N,N'-diacetylchitobiose [periplasm] + Phosphoenolpyruvate [cytosol] => Diacetylchitobiose-6-phosphate [cytosol] + Pyruvate [cytosol]. Chitobiose transport via PEP:Pyr PTS (periplasm), encoded by ECSF_2280.
- CO2 [periplasm] <=> CO2 [cytosol]. CO2 transporter via diffusion (periplasm), spontaneous (no gene).
- ATP [cytosol] + Coprogen [periplasm] + H2O [cytosol] => ADP [cytosol] + Coprogen [cytosol] + H+ [cytosol] + Phosphate [cytosol]. Coprogen transport via ABC system (periplasm), encoded by ECSF_0170 and ECSF_0168 and ECSF_0169.
- ATP [cytosol] + L-Carnitine [periplasm] + H2O [cytosol] => ADP [cytosol] + L-Carnitine [cytosol] + H+ [cytosol] + Phosphate [cytosol]. L-carnitine transport via ABC system (periplasm), encoded by ECSF_2474 and ECSF_2475 and ECSF_2476.
- L-Carnitine [periplasm] + H+ [periplasm] <=> L-Carnitine [cytosol] + H+ [cytosol]. L-carnitine outward transport (H+ antiport), encoded by ECSF_3991.
- L-Carnitine [periplasm] + Gamma-butyrobetaine [cytosol] => L-Carnitine [cytosol] + Gamma-butyrobetaine [periplasm]. Carnitine/butyrobetaine antiporter (periplasm), encoded by ECSF_0045.
- ATP [cytosol] + D-Cysteine [periplasm] + H2O [cytosol] => ADP [cytosol] + D-Cysteine [cytosol] + H+ [cytosol] + Phosphate [cytosol]. D-cysteine uptake via ABC system (periplasm), no gene assigned.
- Cytosine [periplasm] + H+ [periplasm] => Cytosine [cytosol] + H+ [cytosol]. Cytosine transport in via proton symport (periplasm), encoded by ECSF_0311.
- ATP [cytosol] + Crotonobetaine [periplasm] + H2O [cytosol] => ADP [cytosol] + Crotonobetaine [cytosol] + H+ [cytosol] + Phosphate [cytosol]. Crotonobetaine transport via ABC system (periplasm), encoded by ECSF_2474 and ECSF_2475 and ECSF_2476.
- Crotonobetaine [periplasm] + H+ [periplasm] <=> Crotonobetaine [cytosol] + H+ [cytosol]. Cronobetaine outward transport (H+ antiport), encoded by ECSF_3991.
- Cytidine [periplasm] + H+ [periplasm] => Cytidine [cytosol] + H+ [cytosol]. Cytidine transport in via proton symport (periplasm), encoded by ECSF_2262 or ECSF_2766.
- Cytidine [periplasm] + H+ [periplasm] <=> Cytidine [cytosol] + H+ [cytosol]. Cytidine transport in via proton symport (periplasm), encoded by ECSF_2269.
- H+ [periplasm] + D-Lactate [periplasm] <=> H+ [cytosol] + D-Lactate [cytosol]. D-lactate transport via proton symport (periplasm), encoded by ECSF_2798.
- Deoxyadenosine [periplasm] + H+ [periplasm] => Deoxyadenosine [cytosol] + H+ [cytosol]. Deoxyadenosine transport in via proton symport (periplasm), encoded by ECSF_2766 or ECSF_2262.
- D-Alanine [periplasm] + H+ [periplasm] => D-Alanine [cytosol] + H+ [cytosol]. D-alanine transport in via proton symport (periplasm), encoded by ECSF_4102.
- Deoxycytidine [periplasm] + H+ [periplasm] => Deoxycytidine [cytosol] + H+ [cytosol]. Deoxycytidine transport in via proton symport (periplasm), encoded by ECSF_2262 or ECSF_2766.
- 2-Dehydro-3-deoxy-D-gluconate [periplasm] + H+ [periplasm] <=> 2-Dehydro-3-deoxy-D-gluconate [cytosol] + H+ [cytosol]. 2-dehydro-3-deoxy-D-gluconate transport via proton symport, reversible (periplasm), encoded by ECSF_3770.
- Meso-2,6-Diaminoheptanedioate [periplasm] + ATP [cytosol] + H2O [cytosol] => Meso-2,6-Diaminoheptanedioate [cytosol] + ADP [cytosol] + H+ [cytosol] + Phosphate [cytosol]. M-diaminopimelic acid ABC transport (periplasm), no gene assigned.
- Deoxyguanosine [periplasm] + H+ [periplasm] => Deoxyguanosine [cytosol] + H+ [cytosol]. Deoxyguanosine transport in via proton symport (periplasm), encoded by ECSF_2766.
- Dihydroxyacetone [periplasm] <=> Dihydroxyacetone [cytosol]. Dihydroxyacetone transport via facilitated diffusion (periplasm), no gene assigned.
- Dimethyl sulfoxide [periplasm] <=> Dimethyl sulfoxide [cytosol]. Dimethyl sulfoxide transport via diffusion (periplasm), spontaneous (no gene).
- H+ [periplasm] + D-Serine [periplasm] => H+ [cytosol] + D-Serine [cytosol]. D-serine transport in via proton symport (periplasm), encoded by ECSF_4102.
- Deoxyinosine [periplasm] + H+ [periplasm] => Deoxyinosine [cytosol] + H+ [cytosol]. Deoxyinosine transport in via proton symport (periplasm), encoded by ECSF_2766.
- Deoxyuridine [periplasm] + H+ [periplasm] => Deoxyuridine [cytosol] + H+ [cytosol]. Deoxyuridine transport in via proton symport (periplasm), encoded by ECSF_2766 or ECSF_2262.
- Ethanolamine [periplasm] + H+ [periplasm] => Ethanolamine [cytosol] + H+ [cytosol]. Ethanolamine transport in via proton symport, no gene assigned.
- ATP [cytosol] + Ethanesulfonate [periplasm] + H2O [cytosol] => ADP [cytosol] + Ethanesulfonate [cytosol] + H+ [cytosol] + Phosphate [cytosol]. Ethanesulfonate transport via ABC system (periplasm), encoded by ECSF_0857 and ECSF_0854 and ECSF_0855.
- Enterochelin [cytosol] + H+ [periplasm] => Enterochelin [periplasm] + H+ [cytosol]. Enterochelin transport (secretion), encoded by ECSF_0532.
- Ethanol [periplasm] <=> Ethanol [cytosol]. Ethanol reversible transport via diffusion (periplasm), spontaneous (no gene).
- D-Fructose 6-phosphate [periplasm] + 2 Phosphate [cytosol] => D-Fructose 6-phosphate [cytosol] + 2 Phosphate [periplasm]. Fructose-6-phosphate transport via phosphate antiport (periplasm), encoded by ECSF_3513.
- D-Fructuronate [periplasm] + H+ [periplasm] <=> D-Fructuronate [cytosol] + H+ [cytosol]. D-fructuronate transport via proton symport, reversible (periplasm), encoded by ECSF_4262.
- D-Fructose [periplasm] + Phosphoenolpyruvate [cytosol] => D-Fructose 6-phosphate [cytosol] + Pyruvate [cytosol]. Fructose transport via PEP:Pyr PTS (f6p generating) (periplasm), encoded by ECSF_1673 and ECSF_1674 and ECSF_1675 and ECSF_2279 and ECSF_2280.
- D-Fructose [periplasm] + Phosphoenolpyruvate [cytosol] => D-Fructose 1-phosphate [cytosol] + Pyruvate [cytosol]. D-fructose transport via PEP:Pyr PTS (periplasm), encoded by ECSF_2048 and ECSF_2050 and ECSF_2279 and ECSF_2280.
- L-Fucose [periplasm] + H+ [periplasm] <=> L-Fucose [cytosol] + H+ [cytosol]. L-fucose transport via proton symport (periplasm), encoded by ECSF_2592.
- Fumarate [periplasm] + 2 H+ [periplasm] => Fumarate [cytosol] + 2 H+ [cytosol]. Fumarate transport via proton symport (2 H) (periplasm), encoded by ECSF_3356.
- ATP [cytosol] + Sn-Glycero-3-phosphocholine [periplasm] + H2O [cytosol] => ADP [cytosol] + Sn-Glycero-3-phosphocholine [cytosol] + H+ [cytosol] + Phosphate [cytosol]. Sn-glycerol-3-phosphocholine transport via ABC system (periplasm), encoded by ECSF_3269 and ECSF_3270 and ECSF_3267 and ECSF_3268.
- Fumarate [periplasm] + 3 H+ [periplasm] => Fumarate [cytosol] + 3 H+ [cytosol]. Fumarate transport via proton symport (3 H) (periplasm), encoded by ECSF_4026 or ECSF_4002 or ECSF_0561.
- Galactitol [periplasm] + Phosphoenolpyruvate [cytosol] => Galactitol 1-phosphate [cytosol] + Pyruvate [cytosol]. Galactitol transport via PEP:Pyr PTS (periplasm), encoded by ECSF_1976 and ECSF_1975 and ECSF_1974 and ECSF_2279 and ECSF_2280.
- ATP [cytosol] + Sn-Glycero-3-phosphoethanolamine [periplasm] + H2O [cytosol] => ADP [cytosol] + Sn-Glycero-3-phosphoethanolamine [cytosol] + H+ [cytosol] + Phosphate [cytosol]. Sn-glycerol-3-phosphoethanolamine transport via ABC system (periplasm), encoded by ECSF_3269 and ECSF_3270 and ECSF_3267 and ECSF_3268.
- D-Galacturonate [periplasm] + H+ [periplasm] <=> D-Galacturonate [cytosol] + H+ [cytosol]. D-galacturonate transport via proton symport, reversible (periplasm), encoded by ECSF_2936.
- ATP [cytosol] + D-Galactose [periplasm] + H2O [cytosol] => ADP [cytosol] + D-Galactose [cytosol] + H+ [cytosol] + Phosphate [cytosol]. D-galactose transport via ABC system (periplasm) (EC 3.6.3.17), encoded by (ECSF_2031 and ECSF_2032 and ECSF_2030) or (ECSF_4120 and ECSF_4117 and ECSF_4118 and ECSF_4119).
- D-Galactose [periplasm] + H+ [periplasm] => D-Galactose [cytosol] + H+ [cytosol]. D-galactose transport in via proton symport (periplasm), encoded by ECSF_2742.
- ATP [cytosol] + Glycerophosphoglycerol [periplasm] + H2O [cytosol] => ADP [cytosol] + Glycerophosphoglycerol [cytosol] + H+ [cytosol] + Phosphate [cytosol]. Sn-glycerol-3-phosphoglycerol transport via ABC system (periplasm), encoded by ECSF_3269 and ECSF_3270 and ECSF_3267 and ECSF_3268.
- ATP [cytosol] + Sn-Glycero-3-phospho-1-inositol [periplasm] + H2O [cytosol] => ADP [cytosol] + Sn-Glycero-3-phospho-1-inositol [cytosol] + H+ [cytosol] + Phosphate [cytosol]. Sn-glycerol-3-phosphoethanolamine transport via ABC system (periplasm), encoded by ECSF_3269 and ECSF_3270 and ECSF_3267 and ECSF_3268.
- D-Glucosamine 6-phosphate [periplasm] + 2 Phosphate [cytosol] => D-Glucosamine 6-phosphate [cytosol] + 2 Phosphate [periplasm]. D-Glucosamine 6-phosphate transport via phosphate antiport (periplasm), encoded by ECSF_3513.
- D-Glucosamine [periplasm] + Phosphoenolpyruvate [cytosol] => D-Glucosamine 6-phosphate [cytosol] + Pyruvate [cytosol]. D-glucosamine transport via PEP:Pyr PTS (periplasm), encoded by ECSF_1673 and ECSF_1674 and ECSF_1675 and ECSF_2279 and ECSF_2280.
- ATP [cytosol] + Glycerophosphoserine [periplasm] + H2O [cytosol] => ADP [cytosol] + Glycerophosphoserine [cytosol] + H+ [cytosol] + Phosphate [cytosol]. Sn-glycerol-3-phosphoserine transport via ABC system (periplasm), encoded by ECSF_3269 and ECSF_3270 and ECSF_3267 and ECSF_3268.
- D-Glucose 6-phosphate [periplasm] + 2 Phosphate [cytosol] => D-Glucose 6-phosphate [cytosol] + 2 Phosphate [periplasm]. Glucose-6-phosphate transport via phosphate antiport (periplasm), encoded by ECSF_3513.
- L-Galactonate [periplasm] + H+ [periplasm] => L-Galactonate [cytosol] + H+ [cytosol]. L-galactonate transport via proton symport (periplasm), encoded by ECSF_4290.
- D-Galactonate [periplasm] + H+ [periplasm] => D-Galactonate [cytosol] + H+ [cytosol]. D-galactonate transport via proton symport (periplasm), encoded by ECSF_3535.
- D-Galactarate [periplasm] + H+ [periplasm] <=> D-Galactarate [cytosol] + H+ [cytosol]. D-galactarte transport via proton symport, reversible (periplasm), encoded by ECSF_2580 or ECSF_2963.
- D-Gluconate [periplasm] + H+ [periplasm] <=> D-Gluconate [cytosol] + H+ [cytosol]. D-gluconate transport via proton symport, reversible (periplasm), encoded by ECSF_4262 or ECSF_3258 or ECSF_3237 or ECSF_4153.
- Formaldehyde [periplasm] <=> Formaldehyde [cytosol]. Formaldehyde transport via diffusion (periplasm), spontaneous (no gene).
- ATP [cytosol] + L-Glutamine [periplasm] + H2O [cytosol] => ADP [cytosol] + L-Glutamine [cytosol] + H+ [cytosol] + Phosphate [cytosol]. L-glutamine transport via ABC system (periplasm) (EC 3.6.3.21), encoded by ECSF_0737 and ECSF_0736 and ECSF_0735.
- D-Glucarate [periplasm] + H+ [periplasm] <=> D-Glucarate [cytosol] + H+ [cytosol]. D-glucarate transport via proton symport, reversible (periplasm), encoded by ECSF_2963 or ECSF_2580.
- D-Glucuronate [periplasm] + H+ [periplasm] <=> D-Glucuronate [cytosol] + H+ [cytosol]. D-glucuronate transport via proton symport, reversible (periplasm), encoded by ECSF_3770 or ECSF_2936.
- ATP [cytosol] + D-Glucose [periplasm] + H2O [cytosol] => ADP [cytosol] + D-Glucose [cytosol] + H+ [cytosol] + Phosphate [cytosol]. D-glucose transport via ABC system (periplasm) (EC 3.6.3.17), encoded by ECSF_2031 and ECSF_2032 and ECSF_2030.
- D-Glucose [periplasm] + Phosphoenolpyruvate [cytosol] => D-Glucose 6-phosphate [cytosol] + Pyruvate [cytosol]. D-glucose transport via PEP:Pyr PTS (periplasm), encoded by (ECSF_2281 and ECSF_1482 and ECSF_2279 and ECSF_2280) or (ECSF_2281 and ECSF_1000 and ECSF_2279 and ECSF_2280) or (ECSF_1673 and ECSF_1674 and ECSF_1675 and ECSF_2279 and ECSF_2280).
- D-Glucose [periplasm] + H+ [periplasm] => D-Glucose [cytosol] + H+ [cytosol]. D-glucose transport in via proton symport (periplasm), encoded by ECSF_2742.
- ATP [cytosol] + L-Glutamate [periplasm] + H2O [cytosol] => ADP [cytosol] + L-Glutamate [cytosol] + H+ [cytosol] + Phosphate [cytosol]. L-glutamate transport via ABC system (periplasm) (EC 3.6.3.21), encoded by ECSF_0593 and ECSF_0592 and ECSF_0591 and ECSF_0590.
- 4-Aminobutanoate [cytosol] + L-Glutamate [periplasm] <=> 4-Aminobutanoate [periplasm] + L-Glutamate [cytosol]. 4-aminobutyrate/glutamate antiport (periplasm), encoded by ECSF_1401.
- 4-Aminobutanoate [periplasm] + H+ [periplasm] => 4-Aminobutanoate [cytosol] + H+ [cytosol]. 4-aminobutyrate transport in via proton symport (periplasm), encoded by ECSF_2460.
- L-Glutamate [periplasm] + H+ [periplasm] <=> L-Glutamate [cytosol] + H+ [cytosol]. L-glutamate transport via proton symport, reversible (periplasm), encoded by ECSF_3950.
- L-Glutamate [periplasm] + Sodium [periplasm] => L-Glutamate [cytosol] + Sodium [cytosol]. Na+/glutamate symport (periplasm), encoded by ECSF_3489.
- D-Glyceraldehyde [periplasm] <=> D-Glyceraldehyde [cytosol]. Glyceraldehyde facilitated diffusion (periplasm), encoded by ECSF_3787.
- ATP [cytosol] + Glycine betaine [periplasm] + H2O [cytosol] => ADP [cytosol] + Glycine betaine [cytosol] + H+ [cytosol] + Phosphate [cytosol]. Glycine betaine transport via ABC system (periplasm), encoded by ECSF_2010 and ECSF_2011 and ECSF_2012 and ECSF_2013.
- Glycine betaine [periplasm] + H+ [periplasm] => Glycine betaine [cytosol] + H+ [cytosol]. Glycine betaine transport via proton symport (periplasm), encoded by ECSF_3991.
- ATP [cytosol] + Glycerol 2-phosphate [periplasm] + H2O [cytosol] => ADP [cytosol] + Glycerol 2-phosphate [cytosol] + H+ [cytosol] + Phosphate [cytosol]. Sn-Glycerol 2-phosphate transport via ABC system (periplasm), encoded by ECSF_3269 and ECSF_3270 and ECSF_3267 and ECSF_3268.
- ATP [cytosol] + Glycerol 3-phosphate [periplasm] + H2O [cytosol] => ADP [cytosol] + Glycerol 3-phosphate [cytosol] + H+ [cytosol] + Phosphate [cytosol]. Sn-Glycerol 3-phosphate transport via ABC system (periplasm) (EC 3.6.3.20), encoded by ECSF_3269 and ECSF_3270 and ECSF_3267 and ECSF_3268.
- Glycerol 3-phosphate [periplasm] + Phosphate [cytosol] => Glycerol 3-phosphate [cytosol] + Phosphate [periplasm]. Glycerol-3-phosphate : phosphate antiporter (periplasm), encoded by ECSF_2120.
- (R)-Glycerate [periplasm] + H+ [periplasm] <=> (R)-Glycerate [cytosol] + H+ [cytosol]. D-glycerate transport via proton symport, reversible (periplasm), encoded by ECSF_2580 or ECSF_2963.
- Glycolate [periplasm] + H+ [periplasm] <=> Glycolate [cytosol] + H+ [cytosol]. Glycolate transport via proton symport, reversible (periplasm), encoded by ECSF_2798.
- Glycolate [periplasm] + Sodium [periplasm] => Glycolate [cytosol] + Sodium [cytosol]. Glycolate transport via sodium symport (periplasm), encoded by ECSF_3940.
- Guanosine [periplasm] + H+ [periplasm] => Guanosine [cytosol] + H+ [cytosol]. Guanosine transport in via proton symport (periplasm), encoded by ECSF_2766.
- Glycerol [cytosol] <=> Glycerol [periplasm]. Glycerol transport via channel (periplasm), encoded by ECSF_3787 (can also be spontaneous).
- Glycine [periplasm] + H+ [periplasm] => Glycine [cytosol] + H+ [cytosol]. Glycine transport in via proton symport (periplasm), encoded by ECSF_4102.
- Glycine [periplasm] + H+ [periplasm] <=> Glycine [cytosol] + H+ [cytosol]. Glycine transport in via proton symport (periplasm), no gene assigned.
- Glycine [periplasm] + Sodium [periplasm] => Glycine [cytosol] + Sodium [cytosol]. Glycine transport in via sodium symport (periplasm), encoded by ECSF_0007.
- Hydrogen [periplasm] <=> Hydrogen [cytosol]. Hydrogen transport diffusion (periplasm), spontaneous (no gene).
- Guanine [periplasm] + H+ [periplasm] => Guanine [cytosol] + H+ [cytosol]. Guanine transport in via proton symport (periplasm), encoded by ECSF_3490.
- Guanine [periplasm] <=> Guanine [cytosol]. Guanine transport via diffusion (periplasm), no gene assigned.
- 3-hydroxycinnamic acid [periplasm] + H+ [periplasm] <=> 3-hydroxycinnamic acid [cytosol] + H+ [cytosol]. 3-hydroxycinnamic acid transport via proton symport, reversible (periplasm), encoded by ECSF_0324.
- H2O [periplasm] <=> H2O [cytosol]. H2O transport via diffusion (periplasm), encoded by ECSF_0800 (can also be spontaneous).
- Hydrogen sulfide [cytosol] => Hydrogen sulfide [periplasm]. H2s transport (periplasm), spontaneous (no gene).
- H+ [periplasm] + Hexanoate (n-C6:0) [periplasm] <=> H+ [cytosol] + Hexanoate (n-C6:0) [cytosol]. Hexanoate transport via proton symport, reversible (periplasm), encoded by ECSF_2105.
- Hypoxanthine [periplasm] <=> Hypoxanthine [cytosol]. Hypoxanthine transport (periplasm), no gene assigned.
- ATP [cytosol] + H2O [cytosol] + L-Histidine [periplasm] => ADP [cytosol] + H+ [cytosol] + L-Histidine [cytosol] + Phosphate [cytosol]. L-histidine transport via ABC system (periplasm) (EC 3.6.3.21), encoded by ECSF_2185 and ECSF_2183 and ECSF_2182 and ECSF_2184.
- H+ [periplasm] + L-Histidine [periplasm] <=> H+ [cytosol] + L-Histidine [cytosol]. L-histidine reversible transport via proton symport (periplasm), encoded by ECSF_0120.
- H+ [periplasm] + L-Homoserine [cytosol] => H+ [cytosol] + L-Homoserine [periplasm]. L-homoserineserine efflux via proton symport, encoded by ECSF_0739 or ECSF_3664.
- H+ [periplasm] + L-Idonate [periplasm] <=> H+ [cytosol] + L-Idonate [cytosol]. L-idonate transport via proton symport, reversible (periplasm) (EC 3.6.3), encoded by ECSF_4153.
- 3-(3-hydroxy-phenyl)propionate [periplasm] + H+ [periplasm] <=> 3-(3-hydroxy-phenyl)propionate [cytosol] + H+ [cytosol]. 3-(3-hydroxyphenyl)propionate transport via proton symport, reversible (periplasm), encoded by ECSF_0324.
- ATP [cytosol] + H2O [cytosol] + L-Isoleucine [periplasm] => ADP [cytosol] + H+ [cytosol] + L-Isoleucine [cytosol] + Phosphate [cytosol]. L-isoleucine transport via ABC system (periplasm), encoded by ECSF_3271 and ECSF_3272 and ECSF_3274 and ECSF_3279 and ECSF_3273.
- H+ [periplasm] + L-Isoleucine [periplasm] <=> H+ [cytosol] + L-Isoleucine [cytosol]. L-isoleucine reversible transport via proton symport (periplasm), encoded by ECSF_0361.
- H+ [periplasm] + Indole [periplasm] <=> H+ [cytosol] + Indole [cytosol]. Indole transport via proton symport, reversible (periplasm), encoded by ECSF_2995.
- Myo-Inositol [periplasm] + Sodium [periplasm] => Myo-Inositol [cytosol] + Sodium [cytosol]. Na+/myo-inositol symporter (periplasm), encoded by ECSF_3526.
- ATP [cytosol] + H2O [cytosol] + KDO(2)-lipid IV(A) [cytosol] => ADP [cytosol] + H+ [cytosol] + KDO(2)-lipid IV(A) [periplasm] + Phosphate [cytosol]. KDO(2)-lipid IV A transport via ABC system (periplasm), encoded by ECSF_0835.